Long-chain-fatty-acyl ethyl ester (cpd12493) in ModelSEED biochemistry

formula C3H5O2R, charge 0, mass 74.0; SMILES *C(=O)OCC

Synonyms: a fatty acid ethyl ester; an ethyl ester

KEGG C04202; MetaCyc Ethyl-esters; ChEBI 78206

Consumed in:
- H2O + Long-chain-fatty-acyl ethyl ester <=> Ethanol + Higher fatty acid (rxn06215, EC 3.1.1.67)
- H2O + Long-chain-fatty-acyl ethyl ester <=> Carboxylic acid + Ethanol (rxn52899)